L-isoleucine biosynthesis in Pseudomonas aeruginosa (strain UCBPP-PA14)

Class: Amino-acid biosynthesis

Sub-pathway: L-isoleucine from 2-oxobutanoate
Step 2 of 4: Ketol-acid reductoisomerase (NADP(+)), gene ilvC (PA14_62130), UniProt Q02FX9, EC 1.1.1.86
  (2R)-2,3-dihydroxy-3-methylbutanoate + NADP(+) = (2S)-2-acetolactate + NADPH + H(+) [RHEA:22068]
  (2R,3R)-2,3-dihydroxy-3-methylpentanoate + NADP(+) = (S)-2-ethyl-2-hydroxy-3-oxobutanoate + NADPH + H(+) [RHEA:13493]
  Cofactors: Mg(2+)
  Evidence for the pathway: by sequence model
Step 3 of 4: Dihydroxy-acid dehydratase, gene ilvD (PA14_04630), UniProt Q02U62, EC 4.2.1.9
  (2R)-2,3-dihydroxy-3-methylbutanoate => 3-methyl-2-oxobutanoate + H2O [RHEA:24809]
  (2R,3R)-2,3-dihydroxy-3-methylpentanoate => (S)-3-methyl-2-oxopentanoate + H2O [RHEA:27694]
  Cofactors: [2Fe-2S] cluster, Mg(2+)
  Function: Functions in the biosynthesis of branched-chain amino acids. Catalyzes the dehydration of (2R,3R)-2,3-dihydroxy-3-methylpentanoate (2,3-dihydroxy-3-methylvalerate) into 2-oxo-3-methylpentanoate (2-oxo-3-methylvalerate) and of (2R)-2,3-dihydroxy-3-methylbutanoate (2,3-dihydroxyisovalerate) into 2-oxo-3-methylbutanoate (2-oxoisovalerate), the penultimate precursor to L-isoleucine and L-valine, respectively.
  Evidence for the pathway: by sequence model
